Pathway analysis
EGF Potentiation of VEGF Production Is Cell Density Dependent in H292 EGFR Wild Type NSCLC Cell Line. Daniel J. Ranayhossaini, et al. Int J Mol Sci. 2014 Oct;15(10):17686-17704. PMC4227184, Figure 10

Pathway analysis. Genes differentially expressed between confluent and subconfluent conditions with EGF treatment were mapped in GeneGo database using MetaCore software. Label 1: data set 1; label 2: data set 2; label 3: data set 3 as listed in . The EGF signaling pathway was boxed in the graph. Each arrow indicates an interaction among molecules, green B for binding, green P for phosphorylation, blue CS for a complex subunit, green TR for transcription regulation.

Text mining of the figure suggests these Homo sapiens genes: EGFR, HRAS, CAT, PDPK1, VAV1, RAC1, PAK1, CS, JUN, VCAM1, MMP1, VEGFA
